Vdac1 (MGI:MGI:106919)
Organism: Mus musculus
Type: Gene Ontology causal activity model

Annotated activities:
- Vdac1 acts causally upstream of or within learning [PMID 11907043]
- Vdac1 acts causally upstream of or within neuron-neuron synaptic transmission [PMID 11907043]
- Vdac1 acts causally upstream of or within behavioral fear response [PMID 11907043]
- Vdac1 acts causally upstream of or within chemical synaptic transmission [PMID 11907043]
- Vdac1 has protein binding; input Ngb [PMID 22079573]
Other statements:
- Vdac1 (located in mitochondrial inner membrane) [PMID 12865426]
- Vdac1 (located in mitochondrial outer membrane) [PMID 17376863]
- Vdac1 (located in mitochondrion (part of brain)) [PMID 14651853]
- Vdac1 (located in mitochondrion (part of heart)) [PMID 14651853]
- Vdac1 (located in mitochondrion (part of heart)) [PMID 17376863]
- Vdac1 (located in mitochondrion (part of liver)) [PMID 14651853]
- Vdac1 (located in mitochondrion (part of metanephros)) [PMID 14651853]
- Vdac1 (located in mitochondrion (part of neuron)) [PMID 19646951]
- Vdac1 (located in mitochondrion) [PMID 23028046]